Organism: Saccharomyces cerevisiae (strain RM11-1a) (Baker's yeast)

Sub-pathway: chorismate from D-erythrose 4-phosphate and phosphoenolpyruvate
Step 2 of 7: Pentafunctional AROM polypeptide, gene ARO1, UniProt B3LGE9, EC 4.2.3.4, 2.5.1.19, 2.7.1.71, 4.2.1.10, 1.1.1.25
  7-phospho-2-dehydro-3-deoxy-D-arabino-heptonate = 3-dehydroquinate + phosphate [RHEA:21968]
  3-dehydroquinate = 3-dehydroshikimate + H2O [RHEA:21096]
  shikimate + NADP(+) = 3-dehydroshikimate + NADPH + H(+) [RHEA:17737]
  shikimate + ATP = 3-phosphoshikimate + ADP + H(+) [RHEA:13121]
  3-phosphoshikimate + phosphoenolpyruvate = 5-O-(1-carboxyvinyl)-3-phosphoshikimate + phosphate [RHEA:21256]
  Cofactors: Zn(2+)
  Location: Cytoplasm
  Evidence for the pathway: by sequence model
Step 3 of 7: Pentafunctional AROM polypeptide, gene ARO1, UniProt B3LGE9, EC 4.2.3.4, 2.5.1.19, 2.7.1.71, 4.2.1.10, 1.1.1.25
  7-phospho-2-dehydro-3-deoxy-D-arabino-heptonate = 3-dehydroquinate + phosphate [RHEA:21968]
  3-dehydroquinate = 3-dehydroshikimate + H2O [RHEA:21096]
  shikimate + NADP(+) = 3-dehydroshikimate + NADPH + H(+) [RHEA:17737]
  shikimate + ATP = 3-phosphoshikimate + ADP + H(+) [RHEA:13121]
  3-phosphoshikimate + phosphoenolpyruvate = 5-O-(1-carboxyvinyl)-3-phosphoshikimate + phosphate [RHEA:21256]
  Cofactors: Zn(2+)
  Location: Cytoplasm
  Evidence for the pathway: by sequence model
Step 4 of 7: Pentafunctional AROM polypeptide, gene ARO1, UniProt B3LGE9, EC 4.2.3.4, 2.5.1.19, 2.7.1.71, 4.2.1.10, 1.1.1.25
  7-phospho-2-dehydro-3-deoxy-D-arabino-heptonate = 3-dehydroquinate + phosphate [RHEA:21968]
  3-dehydroquinate = 3-dehydroshikimate + H2O [RHEA:21096]
  shikimate + NADP(+) = 3-dehydroshikimate + NADPH + H(+) [RHEA:17737]
  shikimate + ATP = 3-phosphoshikimate + ADP + H(+) [RHEA:13121]
  3-phosphoshikimate + phosphoenolpyruvate = 5-O-(1-carboxyvinyl)-3-phosphoshikimate + phosphate [RHEA:21256]
  Cofactors: Zn(2+)
  Location: Cytoplasm
  Evidence for the pathway: by sequence model
Step 5 of 7: Pentafunctional AROM polypeptide, gene ARO1, UniProt B3LGE9, EC 4.2.3.4, 2.5.1.19, 2.7.1.71, 4.2.1.10, 1.1.1.25
  7-phospho-2-dehydro-3-deoxy-D-arabino-heptonate = 3-dehydroquinate + phosphate [RHEA:21968]
  3-dehydroquinate = 3-dehydroshikimate + H2O [RHEA:21096]
  shikimate + NADP(+) = 3-dehydroshikimate + NADPH + H(+) [RHEA:17737]
  shikimate + ATP = 3-phosphoshikimate + ADP + H(+) [RHEA:13121]
  3-phosphoshikimate + phosphoenolpyruvate = 5-O-(1-carboxyvinyl)-3-phosphoshikimate + phosphate [RHEA:21256]
  Cofactors: Zn(2+)
  Location: Cytoplasm
  Evidence for the pathway: by sequence model
Step 6 of 7: Pentafunctional AROM polypeptide, gene ARO1, UniProt B3LGE9, EC 4.2.3.4, 2.5.1.19, 2.7.1.71, 4.2.1.10, 1.1.1.25
  7-phospho-2-dehydro-3-deoxy-D-arabino-heptonate = 3-dehydroquinate + phosphate [RHEA:21968]
  3-dehydroquinate = 3-dehydroshikimate + H2O [RHEA:21096]
  shikimate + NADP(+) = 3-dehydroshikimate + NADPH + H(+) [RHEA:17737]
  shikimate + ATP = 3-phosphoshikimate + ADP + H(+) [RHEA:13121]
  3-phosphoshikimate + phosphoenolpyruvate = 5-O-(1-carboxyvinyl)-3-phosphoshikimate + phosphate [RHEA:21256]
  Cofactors: Zn(2+)
  Location: Cytoplasm
  Evidence for the pathway: by sequence model

Pathway: chorismate biosynthesis (metabolic intermediate biosynthesis) in Saccharomyces cerevisiae (strain RM11-1a) (Baker's yeast).
